Organism: Homo sapiens

Regulation collected from pathway and interaction resources:
1. E2F4 (Transcription factor E2F4) regulates transcription of [this gene product] [HTRIdb; PMID 17531812]

Intercellular roles and location: ecm, intracellular, secreted

Target: ZBED3
Identifier: Q96IU2
Protein name: Zinc finger BED domain-containing protein 3